Possible Homo sapiens genes, matched automatically to the figure's text: ATF6, EIF2A, ATF4, MBIP

Caption: The wiring diagram of the UPR model. The complete UPR model comprises 27 species interconnected with 62 biochemical reaction channels in four compartments, ER, nucleus, Golgi body, and cytoplasm. The model utilises a total of 82 parameters. For sake of simplicity, some of the details and the apoptotic BAX/BAK/BH3 pathway have been omitted from the figure. Please refer to Additional file : Text 1 for the complete set of equations and parameters.
Paper: A mathematical model of the unfolded protein stress response reveals the decision mechanism for recovery, adaptation and apoptosis. Kamil Erguler, et al. BMC Syst Biol. 2013;7:16-16. PMC3695880, F1
Pathway figure: The wiring diagram of the UPR model
